Smoking-induced changes in buccal mucosal gene expression
Pathway analysis of smoking-induced changes in buccal mucosal gene expression. Anas Khaleel, et al. 2022;23(1):69. PMC8929449, F9

Pathway signaling network generated from the most significantly differentially expressed genes. Different shapes represent molecular class, while red and blue indicate downregulation and upregulation, respectively

Text mining of the figure suggests these Homo sapiens genes: SMO, PSEN2, BMP2, TIMP3, CSNK1A1, RPS6KA5, CRP, RIPK2, CFH, IKBKG, ETV1, INSR, STK4, CTDSPL, SHANK1, DLGAP1, NTRK2, PHLPP2, RPS6KB1, KCNA3, EPHA3, MAP3K14, POLDIP3, CCNE1, DYRK1B, GTF2F1, FOS, STK3, ARNT, STAT6
